# AMP:phosphate (5-phospho-alpha-D-ribosyl)transferase
KEGG reaction R10836

Equation
AMP + Orthophosphate <=> Adenine + D-Ribose 1,5-bisphosphate

Compounds
Orthophosphate (C00009, H3PO4)
AMP (C00020, C10H14N5O7P)
Adenine (C00147, C5H5N5)
D-Ribose 1,5-bisphosphate (C01151, C5H12O11P2)

Substrate-product pairs
AMP / Adenine (RC00063)

Pathways
Purine metabolism (map00230)
Metabolic pathways (map01100)
Nucleotide metabolism (map01232)

Modules
Pentose bisphosphate pathway (nucleoside degradation), archaea, nucleoside/NMP => 3-PGA/glycerone phosphate (M00968)

Enzymes
AMP phosphorylase (EC 2.4.2.57)

Orthologs
AMP phosphorylase (deoA, K18931)
